Vitamin B5 (pantothenate) metabolism
Signed pathway graph from Reactome. Organism: Homo sapiens.

CoA activates or gives rise to (+) PAP; UniProt:P49327 FASN subunit 1 2511 1-2511
AASDHPPT activates or gives rise to (+) UniProt:P49327 FASN subunit 1 2511 1-2511
UniProt:P49327 FASN subunit 1 2511 1-2511 activates or gives rise to (+) PAP
SLC5A6 activates or gives rise to (+) Pantothenate
Na+ activates or gives rise to (+) Na+; Pantothenate
Pantothenate activates or gives rise to (+) Na+

Genes (3): AASDHPPT, FASN, SLC5A6